Poultry Meat and Eggs as an Alternative Source of n-3 Long-Chain Polyunsaturated Fatty Acids for Human Nutrition
Poultry Meat and Eggs as an Alternative Source of n-3 Long-Chain Polyunsaturated Fatty Acids for Human Nutrition. Alice Cartoni Mancinelli, et al. Nutrients. 2022 May;14(9):1969. PMC9099610, F2

Metabolic pathways of n-6 and n-3 PUFA. The red arrows indicate the synthesis of n-6 and the green arrows the synthesis of n-3. The double blue arrows represent the enzymatic pathway.

Text mining of the figure suggests these Homo sapiens genes: GLA, ELOVL5, ELOVL2
